PTPRR (Homo sapiens): relations recorded in Comparative Toxicogenomics Database

PTPRR is affected by (-)-demecolcine [PMID 23649840]; 17beta-estradiol [PMID 17404688]; 2-palmitoylglycerol [PMID 37199045]; Copper [PMID 20971185, 30911355]; N(alpha)-methyl-L-tryptophan [PMID 31054353]; Vincristine [PMID 23649840]; aflatoxin B1 [PMID 27153756]; all-trans-retinoic acid [PMID 23724009]; atrazine [PMID 22378314, 29505797]; benzo[a]pyrene [PMID 21569818, 22316170, 27901495]; bisphenol A [PMID 31601247]; butanal [PMID 26079696]; chelator [PMID 30911355]; curcumin [PMID 21594647]; dioxygen [PMID 26516004]; formaldehyde [PMID 27664576, 28937961]; fulvestrant [PMID 31601247]; lead(0) [PMID 28903495]; pentanal [PMID 26079696]; poly(ethylene glycol) [PMID 24888373]; progesterone [PMID 17404688, 20726854, 21540246]; raloxifene hydrochloride [PMID 14699072]; rotenone [PMID 29955902]; sarin [PMID 19522546]; silicon dioxide [PMID 25351596, 25895662].
PTPRR is affected by sodium arsenite [PMID 28589171, 34032870, 36209798]; temozolomide [PMID 31758290]; tert-butyl hydroperoxide [PMID 15336504].